One subsystem of Published model iMP429_fixed, a genome-scale metabolic model of an organism that the file does not name: 1 reaction and 3 genes.
The model file names no subsystems; reactions are grouped by the subsystem or pathway that their identifiers have in BiGG, VMH, KEGG or MetaCyc, so a group may be only a fragment of its pathway.

1. NMN synthetase, EC 2.4.2.12
   H+ + Nicotinamide + 5-Phospho-alpha-D-ribose 1-diphosphate => NMN + Diphosphate  (cytosol)
   Genes: stu0941 or stu1113 or stu1117

Genes: stu0941, stu1113, stu1117

Subsystem: NAD Metabolism